NKD2: pathway-derived functional interactions
Reactome functional interaction network. Organism: Homo sapiens.

- NKD2 inhibits (-) and is acted on by [activation, inhibition] CDK4, WNT1.
- NKD2 is functionally linked, without direction, to [same complex, shared input] DVL1, DVL2, DVL3.